# 1,3-Dicaffeoylquinic acid
KEGG compound C10445
Also called: Cynarin

[Properties]
  Formula: C25H24O12
  Exact mass: 516.1268
  Mol weight: 516.45

[Cross-references]
  CAS: 30964-13-7
  PubChem: 12628
  KNApSAcK: C00002733 C00044046
  NIKKAJI: J354.360I
